Curated chemical-gene interactions, Comparative Toxicogenomics Database
Organism: Chrysemys picta

Interactions in context:
- the compound inhibits the reaction [[6-fluorotestosterone co-treated with Norgestrel] binds to and results in increased activity of AR protein] (PMID 33049310)
- the compound binds to and results in increased activity of ESR1 protein (PMID 33049310)

Compound: devrinol (MeSH C010909)
